Possible Homo sapiens genes, matched automatically to the figure's text: TLR3, TNF, ZBP1, MLKL, TAM

Caption: Multiple effectors influence the necroptosis signaling pathway. Numerous auxiliary interactions with mixed lineage kinase domain-like protein (MLKL) have been reported to promote (green arrows, ; ; ; ; ; ) or counteract (red arrows, ,; ; ; ; ; ) necroptosis.
Paper: The Killer Pseudokinase Mixed Lineage Kinase Domain-Like Protein (MLKL). James M. Murphy. Cold Spring Harb Perspect Biol. 2020 Aug;12(8):a036376. PMC7397827, F5
Pathway figure: Killer Pseudokinase Mixed Lineage Kinase Domain-Like Protein (MLKL)
